Organism: Mus musculus
Source: MitoCarta3.0 (Rath et al. 2021, PMID:33174596)

Members (3):
- Samm50 (SAMM50 sorting and assembly machinery component): (outer membrane)
- Mtx1 (metaxin 1): (outer membrane)
- Mtx2 (metaxin 2): (outer membrane)

Mitochondrial pathway: SAM
Parent terms: is a Protein import and sorting
